Module: Dicarboxylate-hydroxybutyrate cycle
KEGG module M00374
Class: Pathway modules > Energy metabolism > Carbon fixation

## Reaction steps
Step 1: Acetyl-CoA => Pyruvate. 2 Reduced ferredoxin + Acetyl-CoA + CO2 + 2 H+ <=> 2 Oxidized ferredoxin + Pyruvate + CoA (R01196, EC 1.2.7.1, 1.2.7.11); catalysed by pyruvate ferredoxin oxidoreductase alpha subunit (porA, K00169), pyruvate ferredoxin oxidoreductase beta subunit (porB, K00170), pyruvate ferredoxin oxidoreductase delta subunit (porD, K00171), pyruvate ferredoxin oxidoreductase gamma subunit (porC, porG, K00172).
Step 2: Pyruvate => Phosphoenolpyruvate. ATP + Pyruvate + H2O <=> AMP + Phosphoenolpyruvate + Orthophosphate (R00199, EC 2.7.9.2); catalysed by pyruvate, water dikinase (pps, ppsA, K01007). Genes: E. coli ppsA.
Step 3: Phosphoenolpyruvate => Oxaloacetate. Orthophosphate + Oxaloacetate <=> H2O + Phosphoenolpyruvate + CO2 (R00345, EC 4.1.1.31); catalysed by phosphoenolpyruvate carboxylase (ppc, K01595). Genes: Arabidopsis PPC1, PPC4, PPC2, PPC3; E. coli ppc.
Step 4: Oxaloacetate => (S)-Malate. (S)-Malate + NAD+ <=> Oxaloacetate + NADH + H+ (R00342, EC 1.1.1.299, 1.1.1.37); catalysed by malate dehydrogenase (mdh, K00024). Genes: E. coli mdh.
Step 5: (S)-Malate => Fumarate. (S)-Malate <=> Fumarate + H2O (R01082, EC 4.2.1.2); catalysed by fumarate hydratase subunit alpha (fumA, K01677), fumarate hydratase subunit beta (fumB, K01678).
Step 6: Fumarate => Succinate. Quinone + Succinate <=> Hydroquinone + Fumarate (R02164, EC 1.3.5.1); catalysed by succinate dehydrogenase flavoprotein subunit (sdhA, frdA, K00239), succinate dehydrogenase iron-sulfur subunit (sdhB, frdB, K00240), succinate dehydrogenase cytochrome b subunit (sdhC, frdC, K00241), succinate dehydrogenase subunit D (sdhD, frdD, K18860). Genes: E. coli sdhA, sdhB, sdhC.
Step 7: Succinate => Succinyl-CoA. ATP + Succinate + CoA <=> ADP + Orthophosphate + Succinyl-CoA (R00405, EC 6.2.1.5); catalysed by succinyl-CoA synthetase alpha subunit (sucD, K01902), succinyl-CoA synthetase beta subunit (sucC, K01903). Genes: E. coli sucD, sucC.
Step 8: Succinyl-CoA => Succinate semialdehyde. Succinyl-CoA + NADPH + H+ <=> Succinate semialdehyde + NADP+ + CoA (R09280, EC 1.2.1.76); catalysed by malonyl-CoA/succinyl-CoA reductase (NADPH) (K15017), succinyl-CoA reductase (K15038).
Step 9: Succinate semialdehyde => 4-Hydroxybutanoic acid. 4-Hydroxybutanoic acid + NADP+ <=> Succinate semialdehyde + H+ + NADPH (R09281, EC 1.1.1.-); catalysed by succinate semialdehyde reductase (NADPH) (K14465).
Step 10: 4-Hydroxybutanoic acid => 4-Hydroxybutyryl-CoA. 4-Hydroxybutanoic acid + ATP + CoA <=> 4-Hydroxybutyryl-CoA + AMP + Diphosphate (R09279, EC 6.2.1.40); catalysed by 4-hydroxybutyrate---CoA ligase (AMP-forming) (4hbl, K14467), 4-hydroxybutyrate---CoA ligase (AMP-forming) (K18861), 4-hydroxybutyrate---CoA ligase (AMP-forming) (K25774).
Step 11: 4-Hydroxybutyryl-CoA => Crotonoyl-CoA. 4-Hydroxybutyryl-CoA <=> Crotonoyl-CoA + H2O (R10782, EC 4.2.1.120); catalysed by 4-hydroxybutyryl-CoA dehydratase / vinylacetyl-CoA-Delta-isomerase (abfD, K14534).
Step 12: Crotonoyl-CoA => (S)-3-Hydroxybutanoyl-CoA. (S)-3-Hydroxybutanoyl-CoA <=> Crotonoyl-CoA + H2O (R03026, EC 4.2.1.150, 4.2.1.17); catalysed by enoyl-CoA hydratase / 3-hydroxyacyl-CoA dehydrogenase (K15016).
Step 13: (S)-3-Hydroxybutanoyl-CoA => Acetoacetyl-CoA. (S)-3-Hydroxybutanoyl-CoA + NAD+ <=> Acetoacetyl-CoA + NADH + H+ (R01975, EC 1.1.1.35); catalysed by enoyl-CoA hydratase / 3-hydroxyacyl-CoA dehydrogenase (K15016).
Step 14: Acetoacetyl-CoA => Acetyl-CoA. 2 Acetyl-CoA <=> CoA + Acetoacetyl-CoA (R00238, EC 2.3.1.16, 2.3.1.9); catalysed by acetyl-CoA C-acetyltransferase (ACAT, atoB, K00626). Genes: human ACAT1, ACAT2; budding yeast ERG10; Arabidopsis AACT1, ACAT2; E. coli atoB, yqeF.

## Required orthologs, block by block
Step 1: complex of pyruvate ferredoxin oxidoreductase alpha subunit (porA, K00169) + pyruvate ferredoxin oxidoreductase beta subunit (porB, K00170) + pyruvate ferredoxin oxidoreductase delta subunit (porD, K00171) + pyruvate ferredoxin oxidoreductase gamma subunit (porC, porG, K00172)
Step 2: pyruvate, water dikinase (pps, ppsA, K01007)
Step 3: phosphoenolpyruvate carboxylase (ppc, K01595)
Step 4: malate dehydrogenase (mdh, K00024)
Step 5: complex of fumarate hydratase subunit alpha (fumA, K01677) + fumarate hydratase subunit beta (fumB, K01678)
Step 6: complex of succinate dehydrogenase flavoprotein subunit (sdhA, frdA, K00239) + succinate dehydrogenase iron-sulfur subunit (sdhB, frdB, K00240) + optionally succinate dehydrogenase cytochrome b subunit (sdhC, frdC, K00241) + optionally succinate dehydrogenase subunit D (sdhD, frdD, K18860)
Step 7: complex of succinyl-CoA synthetase alpha subunit (sucD, K01902) + succinyl-CoA synthetase beta subunit (sucC, K01903)
Step 8: succinyl-CoA reductase (K15038) or malonyl-CoA/succinyl-CoA reductase (NADPH) (K15017)
Step 9: succinate semialdehyde reductase (NADPH) (K14465)
Step 10: 4-hydroxybutyrate---CoA ligase (AMP-forming) (4hbl, K14467) or 4-hydroxybutyrate---CoA ligase (AMP-forming) (K18861) or 4-hydroxybutyrate---CoA ligase (AMP-forming) (K25774)
Step 11: 4-hydroxybutyryl-CoA dehydratase / vinylacetyl-CoA-Delta-isomerase (abfD, K14534)
Step 12: enoyl-CoA hydratase / 3-hydroxyacyl-CoA dehydrogenase (K15016)
Step 13: acetyl-CoA C-acetyltransferase (ACAT, atoB, K00626)

## Logical definition
(K00169+K00170+K00171+K00172) K01007 K01595 K00024 (K01677+K01678) (K00239+K00240-K00241-K18860) (K01902+K01903) (K15038,K15017) K14465 (K14467,K18861,K25774) K14534 K15016 K00626

## Organisms with the complete set
* 12 genomes: Archaea 12
* Including Metallosphaera sedula DSM 5348, Metallosphaera sedula MJ1HA, Metallosphaera sedula Ron 12/II, Metallosphaera hakonensis JCM 8857 = DSM 7519, Metallosphaera tengchongensis, Pyrobaculum islandicum

## Pathways
* Carbon fixation pathways in prokaryotes (map00720)
* Metabolic pathways (map01100)
* Microbial metabolism in diverse environments (map01120)
* Carbon metabolism (map01200)

## Comment
* Organism group: anaerobic hyperthermophilic archaea

## References
* Huber H et al. A dicarboxylate/4-hydroxybutyrate autotrophic carbon assimilation cycle in the hyperthermophilic Archaeum Ignicoccus hospitalis. Proc Natl Acad Sci U S A 105:7851-6 (2008) doi:10.1073/pnas.0801043105
